A drug

[Properties]
  Formula: C53H78N10O14
  Exact mass: 1078.5699
  Mol weight: 1079.245

[Efficacy]
  Antineoplastic

The drug described above: Pradimotide (JAN/INN)
KEGG drug D10807

[Comment]
  Pradimotide is a synthetic peptide corresponding to amino acid residues 1058-1066 of human vascular endothelial growth factor receptor 1.

[Cross-references]
  CAS: 908587-83-7
  PubChem: 319075067
